A biochemical reaction

Equation
10-Formyltetrahydrofolate + H2O <=> Formate + Tetrahydrofolate

Compounds
H2O (C00001, H2O)
Formate (C00058, CH2O2)
Tetrahydrofolate (C00101, C19H23N7O6)
10-Formyltetrahydrofolate (C00234, C20H23N7O7)

Substrate-product pairs
Tetrahydrofolate / 10-Formyltetrahydrofolate (RC00026)
Formate / 10-Formyltetrahydrofolate (RC00111)

Pathways
Glyoxylate and dicarboxylate metabolism (map00630)
One carbon pool by folate (map00670)
Metabolic pathways (map01100)

This reaction is 10-Formyltetrahydrofolate amidohydrolase.
KEGG reaction R00944

Enzymes
formyltetrahydrofolate deformylase (EC 3.5.1.10)

Orthologs
formyltetrahydrofolate deformylase (purU, K01433): Arabidopsis AT4G17360, AT5G47435; E. coli purU

Cross-references
RHEA: 19836
